MNXR189116: 3-phospho-D-glyceroyl-phosphate:alpha-D-glucose-1-phosphate 6-phosphotransferase

Reaction: alpha-D-glucose-1,6-biphosphate + (2R)-3-phosphoglycerate = alpha-D-glucose 1-phosphate + (2R)-3-phospho-glyceroyl phosphate
Not balanced or not checked.
Compounds:
- alpha-D-glucose-1,6-biphosphate (MNXM1102143; seedM:cpd00907)
- (2R)-3-phosphoglycerate (MNXM727604; chebi:58272), C3H4O7P, charge -3, SMILES O=C([O-])[C@H](O)COP(=O)([O-])[O-]
- alpha-D-glucose 1-phosphate (MNXM1364214; chebi:58601), C6H11O9P, charge -2, SMILES O=P([O-])([O-])O[C@H]1O[C@H](CO)[C@@H](O)[C@H](O)[C@H]1O
- (2R)-3-phospho-glyceroyl phosphate (MNXM1364464; chebi:57604), C3H4O10P2, charge -4, SMILES O=C(OP(=O)([O-])[O-])[C@H](O)COP(=O)([O-])[O-]
EC numbers: 2.7.1.106 (glucose-1,6-bisphosphate synthase)

The same reaction in each source database:
- ModelSEED rxn01215 (3-phospho-D-glyceroyl-phosphate:alpha-D-glucose-1-phosphate 6-phosphotransferase; 3-phospho-D-glyceroyl-phosphate:D-glucose-1-phosphate; 3-phospho-D-glyceroyl-phosphate:D-glucose-1-phosphate 6-phosphotransferase; 6-phosphotransferase; R01660; glucose 1,6-diphosphate synthase; glucose-1,6-bisphosphate synthase; glucose-1,6-bisphosphate synthetase): H+ + Glucose-1-phosphate + 1,3-Bisphospho-D-glycerate = 3-Phosphoglycerate + alpha-D-glucose-1,6-biphosphate
